MNXR207127: reaction in the MetaNetX namespace

Reaction: CO2 (MNXM13) + acyl carrier protein (MNXM1563620) + 3-Oxooctanoyl-ACP (MNXM1563642) = Hexanoyl-ACP (MNXM1563641) + Malonyl-[acyl-carrier protein] (MNXM1564024)
Not balanced or not checked.
Compounds:
- CO2 (MNXM13; chebi:16526), CO2, charge 0, SMILES O=C=O
- acyl carrier protein (MNXM1563620; vmhM:ACP), H4S*, charge 0, SMILES [H]S[*]([H])([H])[H]
- 3-Oxooctanoyl-ACP (MNXM1563642; vmhM:HC01593), C8H13O2S*, charge 0, SMILES [*]SC(=O)CC(=O)CCCCC
- Hexanoyl-ACP (MNXM1563641; vmhM:HC01592), C6H11OS*, charge 0, SMILES [*]SC(=O)CCCCC
- Malonyl-[acyl-carrier protein] (MNXM1564024; vmhM:malACP), C3H3O3S*, charge 0, SMILES [*]SC(=O)CC(=O)O

The same reaction in each source database:
- VMH r0764: h + Malonyl-[acyl-carrier protein] + Hexanoyl-ACP => Carbon dioxide + acyl carrier protein + 3-Oxooctanoyl-ACP
